MNXR204462: reaction in the MetaNetX namespace

Reaction: S-adenosyl-L-homocysteine (MNXM1102167) + cobalt-precorrin 6 (MNXM1582179) + H(+) (MNXM1) + acetaldehyde (MNXM75) = S-adenosyl-L-methionine (MNXM1363767) + cobalt-precorrin 5 (MNXM1582177) + H2O (WATER)
Mass and charge balanced.
Compounds:
- S-adenosyl-L-homocysteine (MNXM1102167; chebi:57856), C14H20N6O5S, charge 0, SMILES NC1=NC=NC2=C1N=CN2[C@@H]1O[C@H](CSCC[C@H]([NH3+])C(=O)[O-])[C@@H](O)[C@H]1O
- cobalt-precorrin 6 (MNXM1582179; vmhM:copre6), C44H53CoN4O16, charge 1, SMILES C[C@]1(CCC(=O)O)C2=NC(=C1CC(=O)O)[C@]1(C)[N-]C(=CC3=NC(=C(CCC(=O)O)[C@]3(C)CC(=O)O)C[C@]3(C)N=C(C2)C(CCC(=O)O)=C3CC(=O)O)[C@@H](CCC(=O)O)[C@]1(C)CC(=O)O.[Co+2]
- H(+) (MNXM1; mnx:PROTON), H, charge 1, SMILES [H+]
- acetaldehyde (MNXM75; chebi:15343), C2H4O, charge 0, SMILES CC=O
- S-adenosyl-L-methionine (MNXM1363767; chebi:59789), C15H23N6O5S, charge 1, SMILES C[S+](CC[C@H]([NH3+])C(=O)[O-])C[C@H]1O[C@@H](N2C=NC3=C2N=CN=C3N)[C@H](O)[C@@H]1O
- cobalt-precorrin 5 (MNXM1582177; vmhM:copre5), C45H53CoN4O16, charge 1, SMILES CC1OC(=O)C[C@@]2(C)[C@H](CCC(=O)O)C3=CC4=NC(=C(CCC(=O)O)[C@]4(C)CC(=O)O)C[C@]4(C)N=C(/C=C5\N=C(C(CC(=O)O)[C@@]5(C)CCC(=O)O)C12[N-]3)C(CCC(=O)O)=C4CC(=O)O.[Co+2]
- H2O (WATER; mnx:WATER), H2O, charge 0, SMILES [H]O[H]

The same reaction in each source database:
- VMH CPC5MT: Water + S-Adenosyl-L-methionine + cobalt-precorrin 5 => h + S-Adenosyl-L-homocysteine + Acetaldehyde + cobalt-precorrin 6
